Glycocholic Acid (part 2 of 11)
Homo sapiens, Comparative Toxicogenomics Database, MeSH D006000

- [Glycochenodeoxycholic Acid co-treated with Deoxycholic Acid co-treated with Chenodeoxycholic Acid co-treated with Glycodeoxycholic Acid co-treated with Glycocholic Acid co-treated with Acetaminophen] results in decreased expression of AKR1C4 mRNA (PMID 33819548)
- [Glycochenodeoxycholic Acid co-treated with Deoxycholic Acid co-treated with Chenodeoxycholic Acid co-treated with Glycodeoxycholic Acid co-treated with Glycocholic Acid co-treated with Atazanavir Sulfate] results in decreased expression of AKR1C4 mRNA (PMID 33819548)
- [Glycochenodeoxycholic Acid co-treated with Deoxycholic Acid co-treated with Chenodeoxycholic Acid co-treated with Glycodeoxycholic Acid co-treated with Glycocholic Acid co-treated with Cyclosporine] results in decreased expression of AKR1C4 mRNA (PMID 33819548)
- [Glycochenodeoxycholic Acid co-treated with Deoxycholic Acid co-treated with Chenodeoxycholic Acid co-treated with Glycodeoxycholic Acid co-treated with Glycocholic Acid co-treated with nefazodone] results in decreased expression of AKR1C4 mRNA (PMID 33819548)
- [Glycochenodeoxycholic Acid co-treated with Deoxycholic Acid co-treated with Chenodeoxycholic Acid co-treated with Glycodeoxycholic Acid co-treated with Glycocholic Acid co-treated with Tartrazine] results in decreased expression of AKR1C4 mRNA (PMID 33819548)
- [Glycochenodeoxycholic Acid co-treated with Deoxycholic Acid co-treated with Chenodeoxycholic Acid co-treated with Glycodeoxycholic Acid co-treated with Glycocholic Acid] results in decreased expression of AKR1C4 mRNA (PMID 33819548)
- [Glycochenodeoxycholic Acid co-treated with Deoxycholic Acid co-treated with Chenodeoxycholic Acid co-treated with Glycodeoxycholic Acid co-treated with Glycocholic Acid co-treated with 6-hydroxy-5-((p- sulfophenyl)azo)-2-naphthalenesulfonic acid disodium salt] results in decreased expression of AKR1D1 mRNA (PMID 33819548)
- [Glycochenodeoxycholic Acid co-treated with Deoxycholic Acid co-treated with Chenodeoxycholic Acid co-treated with Glycodeoxycholic Acid co-treated with Glycocholic Acid co-treated with Acetaminophen] results in decreased expression of AKR1D1 mRNA (PMID 33819548)
- [Glycochenodeoxycholic Acid co-treated with Deoxycholic Acid co-treated with Chenodeoxycholic Acid co-treated with Glycodeoxycholic Acid co-treated with Glycocholic Acid co-treated with Atazanavir Sulfate] results in decreased expression of AKR1D1 mRNA (PMID 33819548)
- [Glycochenodeoxycholic Acid co-treated with Deoxycholic Acid co-treated with Chenodeoxycholic Acid co-treated with Glycodeoxycholic Acid co-treated with Glycocholic Acid co-treated with Cyclosporine] results in decreased expression of AKR1D1 mRNA (PMID 33819548)
- [Glycochenodeoxycholic Acid co-treated with Deoxycholic Acid co-treated with Chenodeoxycholic Acid co-treated with Glycodeoxycholic Acid co-treated with Glycocholic Acid co-treated with nefazodone] results in decreased expression of AKR1D1 mRNA (PMID 33819548)
- [Glycochenodeoxycholic Acid co-treated with Deoxycholic Acid co-treated with Chenodeoxycholic Acid co-treated with Glycodeoxycholic Acid co-treated with Glycocholic Acid co-treated with Tartrazine] results in decreased expression of AKR1D1 mRNA (PMID 33819548)
- [Glycochenodeoxycholic Acid co-treated with Deoxycholic Acid co-treated with Chenodeoxycholic Acid co-treated with Glycodeoxycholic Acid co-treated with Glycocholic Acid] results in decreased expression of AKR1D1 mRNA (PMID 33819548, 34589561)
- [Triclosan co-treated with Glycochenodeoxycholic Acid co-treated with Deoxycholic Acid co-treated with Chenodeoxycholic Acid co-treated with Glycodeoxycholic Acid co-treated with Glycocholic Acid] results in decreased expression of AKR1D1 mRNA (PMID 34589561)
- [Cyclosporine co-treated with Glycochenodeoxycholic Acid co-treated with Deoxycholic Acid co-treated with Chenodeoxycholic Acid co-treated with Glycodeoxycholic Acid co-treated with Glycocholic Acid] results in decreased expression of AKR7A2 mRNA (PMID 32152650)
- [Glycochenodeoxycholic Acid co-treated with Deoxycholic Acid co-treated with Chenodeoxycholic Acid co-treated with Glycodeoxycholic Acid co-treated with Glycocholic Acid co-treated with Tartrazine] results in decreased expression of AKR7A2 mRNA (PMID 33819548)
- [Atazanavir Sulfate co-treated with Glycochenodeoxycholic Acid co-treated with Deoxycholic Acid co-treated with Chenodeoxycholic Acid co-treated with Glycodeoxycholic Acid co-treated with Glycocholic Acid] results in decreased expression of AKR7A3 mRNA (PMID 32152650)
- [Cyclosporine co-treated with Glycochenodeoxycholic Acid co-treated with Deoxycholic Acid co-treated with Chenodeoxycholic Acid co-treated with Glycodeoxycholic Acid co-treated with Glycocholic Acid] results in decreased expression of AKR7A3 mRNA (PMID 32152650)
- [Glycochenodeoxycholic Acid co-treated with Deoxycholic Acid co-treated with Chenodeoxycholic Acid co-treated with Glycodeoxycholic Acid co-treated with Glycocholic Acid co-treated with 6-hydroxy-5-((p- sulfophenyl)azo)-2-naphthalenesulfonic acid disodium salt] results in decreased expression of AKR7A3 mRNA (PMID 33819548)
- [Glycochenodeoxycholic Acid co-treated with Deoxycholic Acid co-treated with Chenodeoxycholic Acid co-treated with Glycodeoxycholic Acid co-treated with Glycocholic Acid co-treated with Acetaminophen] results in decreased expression of AKR7A3 mRNA (PMID 33819548)
- [Glycochenodeoxycholic Acid co-treated with Deoxycholic Acid co-treated with Chenodeoxycholic Acid co-treated with Glycodeoxycholic Acid co-treated with Glycocholic Acid co-treated with Tartrazine] results in decreased expression of AKR7A3 mRNA (PMID 33819548)
- [Glycochenodeoxycholic Acid co-treated with Deoxycholic Acid co-treated with Chenodeoxycholic Acid co-treated with Glycodeoxycholic Acid co-treated with Glycocholic Acid co-treated with Triclosan] results in decreased expression of AKR7A3 mRNA (PMID 33819548)
- [nefazodone co-treated with Glycochenodeoxycholic Acid co-treated with Deoxycholic Acid co-treated with Chenodeoxycholic Acid co-treated with Glycodeoxycholic Acid co-treated with Glycocholic Acid] results in decreased expression of AKR7A3 mRNA (PMID 32152650)
- [Glycochenodeoxycholic Acid co-treated with Deoxycholic Acid co-treated with Chenodeoxycholic Acid co-treated with Glycodeoxycholic Acid co-treated with Glycocholic Acid co-treated with 6-hydroxy-5-((p- sulfophenyl)azo)-2-naphthalenesulfonic acid disodium salt] results in decreased expression of ALB mRNA (PMID 33819548)
- [Glycochenodeoxycholic Acid co-treated with Deoxycholic Acid co-treated with Chenodeoxycholic Acid co-treated with Glycodeoxycholic Acid co-treated with Glycocholic Acid co-treated with Acetaminophen] results in decreased expression of ALB mRNA (PMID 33819548)
- [Glycochenodeoxycholic Acid co-treated with Deoxycholic Acid co-treated with Chenodeoxycholic Acid co-treated with Glycodeoxycholic Acid co-treated with Glycocholic Acid co-treated with Atazanavir Sulfate] results in decreased expression of ALB mRNA (PMID 33819548)
- [Glycochenodeoxycholic Acid co-treated with Deoxycholic Acid co-treated with Chenodeoxycholic Acid co-treated with Glycodeoxycholic Acid co-treated with Glycocholic Acid co-treated with Cyclosporine] results in decreased expression of ALB mRNA (PMID 33819548)
- [Glycochenodeoxycholic Acid co-treated with Deoxycholic Acid co-treated with Chenodeoxycholic Acid co-treated with Glycodeoxycholic Acid co-treated with Glycocholic Acid co-treated with nefazodone] results in decreased expression of ALB mRNA (PMID 33819548)
- [Glycochenodeoxycholic Acid co-treated with Deoxycholic Acid co-treated with Chenodeoxycholic Acid co-treated with Glycodeoxycholic Acid co-treated with Glycocholic Acid co-treated with Tartrazine] results in decreased expression of ALB mRNA (PMID 33819548)
- [Glycochenodeoxycholic Acid co-treated with Deoxycholic Acid co-treated with Chenodeoxycholic Acid co-treated with Glycodeoxycholic Acid co-treated with Glycocholic Acid] results in decreased expression of ALB mRNA (PMID 33819548)
- [6-hydroxy-5-((p- sulfophenyl)azo)-2-naphthalenesulfonic acid disodium salt co-treated with Glycochenodeoxycholic Acid co-treated with Deoxycholic Acid co-treated with Chenodeoxycholic Acid co-treated with Glycodeoxycholic Acid co-treated with Glycocholic Acid] results in decreased expression of ALDH8A1 mRNA (PMID 34589561)
- [6-hydroxy-5-((p- sulfophenyl)azo)-2-naphthalenesulfonic acid disodium salt co-treated with Glycochenodeoxycholic Acid co-treated with Deoxycholic Acid co-treated with Chenodeoxycholic Acid co-treated with Glycodeoxycholic Acid co-treated with Glycocholic Acid] results in decreased expression of ALDOB mRNA (PMID 34589561)
- [Acetaminophen co-treated with Glycochenodeoxycholic Acid co-treated with Deoxycholic Acid co-treated with Chenodeoxycholic Acid co-treated with Glycodeoxycholic Acid co-treated with Glycocholic Acid] results in decreased expression of ALDOB mRNA (PMID 34589561)
- [Glycochenodeoxycholic Acid co-treated with Deoxycholic Acid co-treated with Chenodeoxycholic Acid co-treated with Glycodeoxycholic Acid co-treated with Glycocholic Acid] results in decreased expression of ALDOB mRNA (PMID 34589561)
- [Tartrazine co-treated with Glycochenodeoxycholic Acid co-treated with Deoxycholic Acid co-treated with Chenodeoxycholic Acid co-treated with Glycodeoxycholic Acid co-treated with Glycocholic Acid] results in decreased expression of ALDOB mRNA (PMID 34589561)
- [Triclosan co-treated with Glycochenodeoxycholic Acid co-treated with Deoxycholic Acid co-treated with Chenodeoxycholic Acid co-treated with Glycodeoxycholic Acid co-treated with Glycocholic Acid] results in decreased expression of ALDOB mRNA (PMID 34589561)
- [Glycochenodeoxycholic Acid co-treated with Deoxycholic Acid co-treated with Chenodeoxycholic Acid co-treated with Glycodeoxycholic Acid co-treated with Glycocholic Acid co-treated with 6-hydroxy-5-((p- sulfophenyl)azo)-2-naphthalenesulfonic acid disodium salt] results in decreased expression of ALPP mRNA (PMID 33819548)
- [Glycochenodeoxycholic Acid co-treated with Deoxycholic Acid co-treated with Chenodeoxycholic Acid co-treated with Glycodeoxycholic Acid co-treated with Glycocholic Acid co-treated with Acetaminophen] results in decreased expression of ALPP mRNA (PMID 33819548)
- [Glycochenodeoxycholic Acid co-treated with Deoxycholic Acid co-treated with Chenodeoxycholic Acid co-treated with Glycodeoxycholic Acid co-treated with Glycocholic Acid co-treated with Atazanavir Sulfate] results in decreased expression of ALPP mRNA (PMID 33819548)
- [Glycochenodeoxycholic Acid co-treated with Deoxycholic Acid co-treated with Chenodeoxycholic Acid co-treated with Glycodeoxycholic Acid co-treated with Glycocholic Acid co-treated with Cyclosporine] results in decreased expression of ALPP mRNA (PMID 33819548)
- [Glycochenodeoxycholic Acid co-treated with Deoxycholic Acid co-treated with Chenodeoxycholic Acid co-treated with Glycodeoxycholic Acid co-treated with Glycocholic Acid co-treated with nefazodone] results in decreased expression of ALPP mRNA (PMID 33819548)
- [Glycochenodeoxycholic Acid co-treated with Deoxycholic Acid co-treated with Chenodeoxycholic Acid co-treated with Glycodeoxycholic Acid co-treated with Glycocholic Acid] results in decreased expression of AMDHD1 mRNA (PMID 34589561)
- [Glycochenodeoxycholic Acid co-treated with Deoxycholic Acid co-treated with Chenodeoxycholic Acid co-treated with Glycodeoxycholic Acid co-treated with Glycocholic Acid co-treated with 6-hydroxy-5-((p- sulfophenyl)azo)-2-naphthalenesulfonic acid disodium salt] results in increased expression of AMPD3 mRNA (PMID 33819548)
- [Glycochenodeoxycholic Acid co-treated with Deoxycholic Acid co-treated with Chenodeoxycholic Acid co-treated with Glycodeoxycholic Acid co-treated with Glycocholic Acid co-treated with Atazanavir Sulfate] results in increased expression of AMPD3 mRNA (PMID 33819548)
- [Glycochenodeoxycholic Acid co-treated with Deoxycholic Acid co-treated with Chenodeoxycholic Acid co-treated with Glycodeoxycholic Acid co-treated with Glycocholic Acid co-treated with Cyclosporine] results in increased expression of AMPD3 mRNA (PMID 33819548)
- [Glycochenodeoxycholic Acid co-treated with Deoxycholic Acid co-treated with Chenodeoxycholic Acid co-treated with Glycodeoxycholic Acid co-treated with Glycocholic Acid co-treated with nefazodone] results in increased expression of AMPD3 mRNA (PMID 33819548)
- [Glycochenodeoxycholic Acid co-treated with Deoxycholic Acid co-treated with Chenodeoxycholic Acid co-treated with Glycodeoxycholic Acid co-treated with Glycocholic Acid co-treated with Tartrazine] results in increased expression of AMPD3 mRNA (PMID 33819548)
- [Tartrazine co-treated with Glycochenodeoxycholic Acid co-treated with Deoxycholic Acid co-treated with Chenodeoxycholic Acid co-treated with Glycodeoxycholic Acid co-treated with Glycocholic Acid] results in decreased expression of ANGPTL3 mRNA (PMID 34589561)
- [6-hydroxy-5-((p- sulfophenyl)azo)-2-naphthalenesulfonic acid disodium salt co-treated with Glycochenodeoxycholic Acid co-treated with Deoxycholic Acid co-treated with Chenodeoxycholic Acid co-treated with Glycodeoxycholic Acid co-treated with Glycocholic Acid] results in decreased expression of ANLN mRNA (PMID 34589561)
- [Glycochenodeoxycholic Acid co-treated with Deoxycholic Acid co-treated with Chenodeoxycholic Acid co-treated with Glycodeoxycholic Acid co-treated with Glycocholic Acid] results in increased expression of AOC3 mRNA (PMID 34589561)
- [Cyclosporine co-treated with Glycochenodeoxycholic Acid co-treated with Deoxycholic Acid co-treated with Chenodeoxycholic Acid co-treated with Glycodeoxycholic Acid co-treated with Glycocholic Acid] results in decreased expression of AOX1 mRNA (PMID 32152650)
- [nefazodone co-treated with Glycochenodeoxycholic Acid co-treated with Deoxycholic Acid co-treated with Chenodeoxycholic Acid co-treated with Glycodeoxycholic Acid co-treated with Glycocholic Acid] results in decreased expression of AOX1 mRNA (PMID 32152650)
- [Glycochenodeoxycholic Acid co-treated with Deoxycholic Acid co-treated with Chenodeoxycholic Acid co-treated with Glycodeoxycholic Acid co-treated with Glycocholic Acid co-treated with Acetaminophen] results in decreased expression of APOA1 mRNA (PMID 33819548)
- [Glycochenodeoxycholic Acid co-treated with Deoxycholic Acid co-treated with Chenodeoxycholic Acid co-treated with Glycodeoxycholic Acid co-treated with Glycocholic Acid co-treated with Atazanavir Sulfate] results in decreased expression of APOA1 mRNA (PMID 33819548)
- [Glycochenodeoxycholic Acid co-treated with Deoxycholic Acid co-treated with Chenodeoxycholic Acid co-treated with Glycodeoxycholic Acid co-treated with Glycocholic Acid co-treated with Cyclosporine] results in decreased expression of APOA1 mRNA (PMID 33819548)
- [Glycochenodeoxycholic Acid co-treated with Deoxycholic Acid co-treated with Chenodeoxycholic Acid co-treated with Glycodeoxycholic Acid co-treated with Glycocholic Acid co-treated with nefazodone] results in decreased expression of APOA1 mRNA (PMID 33819548)
- [Glycochenodeoxycholic Acid co-treated with Deoxycholic Acid co-treated with Chenodeoxycholic Acid co-treated with Glycodeoxycholic Acid co-treated with Glycocholic Acid co-treated with Tartrazine] results in decreased expression of APOA1 mRNA (PMID 33819548)
- [Glycochenodeoxycholic Acid co-treated with Deoxycholic Acid co-treated with Chenodeoxycholic Acid co-treated with Glycodeoxycholic Acid co-treated with Glycocholic Acid] results in decreased expression of APOA1 mRNA (PMID 33819548)
- [6-hydroxy-5-((p- sulfophenyl)azo)-2-naphthalenesulfonic acid disodium salt co-treated with Glycochenodeoxycholic Acid co-treated with Deoxycholic Acid co-treated with Chenodeoxycholic Acid co-treated with Glycodeoxycholic Acid co-treated with Glycocholic Acid] results in increased expression of AQP4 mRNA (PMID 34589561)
- [Acetaminophen co-treated with Glycochenodeoxycholic Acid co-treated with Deoxycholic Acid co-treated with Chenodeoxycholic Acid co-treated with Glycodeoxycholic Acid co-treated with Glycocholic Acid] results in decreased expression of ARG1 mRNA (PMID 34589561)
- [Tartrazine co-treated with Glycochenodeoxycholic Acid co-treated with Deoxycholic Acid co-treated with Chenodeoxycholic Acid co-treated with Glycodeoxycholic Acid co-treated with Glycocholic Acid] results in decreased expression of ARG1 mRNA (PMID 34589561)
- [Acetaminophen co-treated with Glycochenodeoxycholic Acid co-treated with Deoxycholic Acid co-treated with Chenodeoxycholic Acid co-treated with Glycodeoxycholic Acid co-treated with Glycocholic Acid] results in increased expression of ARG2 mRNA (PMID 34589561)
- [Tartrazine co-treated with Glycochenodeoxycholic Acid co-treated with Deoxycholic Acid co-treated with Chenodeoxycholic Acid co-treated with Glycodeoxycholic Acid co-treated with Glycocholic Acid] results in increased expression of ARG2 mRNA (PMID 34589561)
- [Acetaminophen co-treated with Glycochenodeoxycholic Acid co-treated with Deoxycholic Acid co-treated with Chenodeoxycholic Acid co-treated with Glycodeoxycholic Acid co-treated with Glycocholic Acid] results in increased expression of ARL4C mRNA (PMID 34589561)
- [Glycochenodeoxycholic Acid co-treated with Deoxycholic Acid co-treated with Chenodeoxycholic Acid co-treated with Glycodeoxycholic Acid co-treated with Glycocholic Acid] results in decreased expression of ASCL1 mRNA (PMID 34589561)
- [Triclosan co-treated with Glycochenodeoxycholic Acid co-treated with Deoxycholic Acid co-treated with Chenodeoxycholic Acid co-treated with Glycodeoxycholic Acid co-treated with Glycocholic Acid] results in decreased expression of ASCL1 mRNA (PMID 34589561)
- [Acetaminophen co-treated with Glycochenodeoxycholic Acid co-treated with Deoxycholic Acid co-treated with Chenodeoxycholic Acid co-treated with Glycodeoxycholic Acid co-treated with Glycocholic Acid] results in increased expression of ASNS mRNA (PMID 34589561)
- [Acetaminophen co-treated with Glycochenodeoxycholic Acid co-treated with Deoxycholic Acid co-treated with Chenodeoxycholic Acid co-treated with Glycodeoxycholic Acid co-treated with Glycocholic Acid] results in increased expression of ATF3 mRNA (PMID 34589561)
- [Atazanavir Sulfate co-treated with Glycochenodeoxycholic Acid co-treated with Deoxycholic Acid co-treated with Chenodeoxycholic Acid co-treated with Glycodeoxycholic Acid co-treated with Glycocholic Acid] results in increased expression of ATF4 mRNA (PMID 32152650)
- [Cyclosporine co-treated with Glycochenodeoxycholic Acid co-treated with Deoxycholic Acid co-treated with Chenodeoxycholic Acid co-treated with Glycodeoxycholic Acid co-treated with Glycocholic Acid] results in increased expression of ATF4 mRNA (PMID 32152650)
- [Glycochenodeoxycholic Acid co-treated with Deoxycholic Acid co-treated with Chenodeoxycholic Acid co-treated with Glycodeoxycholic Acid co-treated with Glycocholic Acid] results in decreased expression of ATF4 mRNA (PMID 32152650)
- [nefazodone co-treated with Glycochenodeoxycholic Acid co-treated with Deoxycholic Acid co-treated with Chenodeoxycholic Acid co-treated with Glycodeoxycholic Acid co-treated with Glycocholic Acid] results in increased expression of ATF4 mRNA (PMID 32152650)
- [Atazanavir Sulfate co-treated with Glycochenodeoxycholic Acid co-treated with Deoxycholic Acid co-treated with Chenodeoxycholic Acid co-treated with Glycodeoxycholic Acid co-treated with Glycocholic Acid] results in increased expression of ATF6 mRNA (PMID 32152650)
- [Cyclosporine co-treated with Glycochenodeoxycholic Acid co-treated with Deoxycholic Acid co-treated with Chenodeoxycholic Acid co-treated with Glycodeoxycholic Acid co-treated with Glycocholic Acid] results in increased expression of ATF6 mRNA (PMID 32152650)
- [nefazodone co-treated with Glycochenodeoxycholic Acid co-treated with Deoxycholic Acid co-treated with Chenodeoxycholic Acid co-treated with Glycodeoxycholic Acid co-treated with Glycocholic Acid] results in increased expression of ATF6 mRNA (PMID 32152650)
- [Atazanavir Sulfate co-treated with Glycochenodeoxycholic Acid co-treated with Deoxycholic Acid co-treated with Chenodeoxycholic Acid co-treated with Glycodeoxycholic Acid co-treated with Glycocholic Acid] results in increased expression of ATG7 mRNA (PMID 32152650)
- [Cyclosporine co-treated with Glycochenodeoxycholic Acid co-treated with Deoxycholic Acid co-treated with Chenodeoxycholic Acid co-treated with Glycodeoxycholic Acid co-treated with Glycocholic Acid] results in increased expression of ATG7 mRNA (PMID 32152650)
- [nefazodone co-treated with Glycochenodeoxycholic Acid co-treated with Deoxycholic Acid co-treated with Chenodeoxycholic Acid co-treated with Glycodeoxycholic Acid co-treated with Glycocholic Acid] results in increased expression of ATG7 mRNA (PMID 32152650)
- [Acetaminophen co-treated with Glycochenodeoxycholic Acid co-treated with Deoxycholic Acid co-treated with Chenodeoxycholic Acid co-treated with Glycodeoxycholic Acid co-treated with Glycocholic Acid] results in increased expression of ATP8A1 mRNA (PMID 34589561)
- [Glycochenodeoxycholic Acid co-treated with Deoxycholic Acid co-treated with Chenodeoxycholic Acid co-treated with Glycodeoxycholic Acid co-treated with Glycocholic Acid co-treated with Acetaminophen] results in decreased expression of ATP8B1 mRNA (PMID 33819548)
- [Glycochenodeoxycholic Acid co-treated with Deoxycholic Acid co-treated with Chenodeoxycholic Acid co-treated with Glycodeoxycholic Acid co-treated with Glycocholic Acid co-treated with Atazanavir Sulfate] results in decreased expression of ATP8B1 mRNA (PMID 33819548)
- [Glycochenodeoxycholic Acid co-treated with Deoxycholic Acid co-treated with Chenodeoxycholic Acid co-treated with Glycodeoxycholic Acid co-treated with Glycocholic Acid co-treated with Cyclosporine] results in decreased expression of ATP8B1 mRNA (PMID 33819548)
- [Glycochenodeoxycholic Acid co-treated with Deoxycholic Acid co-treated with Chenodeoxycholic Acid co-treated with Glycodeoxycholic Acid co-treated with Glycocholic Acid co-treated with Tartrazine] results in decreased expression of ATP8B1 mRNA (PMID 33819548)
- [6-hydroxy-5-((p- sulfophenyl)azo)-2-naphthalenesulfonic acid disodium salt co-treated with Glycochenodeoxycholic Acid co-treated with Deoxycholic Acid co-treated with Chenodeoxycholic Acid co-treated with Glycodeoxycholic Acid co-treated with Glycocholic Acid] results in increased expression of ATP8B5P mRNA (PMID 34589561)
- [Tartrazine co-treated with Glycochenodeoxycholic Acid co-treated with Deoxycholic Acid co-treated with Chenodeoxycholic Acid co-treated with Glycodeoxycholic Acid co-treated with Glycocholic Acid] results in increased expression of ATP8B5P mRNA (PMID 34589561)
- [Glycochenodeoxycholic Acid co-treated with Deoxycholic Acid co-treated with Chenodeoxycholic Acid co-treated with Glycodeoxycholic Acid co-treated with Glycocholic Acid co-treated with Acetaminophen] results in decreased expression of BAAT mRNA (PMID 33819548)
- [Glycochenodeoxycholic Acid co-treated with Deoxycholic Acid co-treated with Chenodeoxycholic Acid co-treated with Glycodeoxycholic Acid co-treated with Glycocholic Acid co-treated with Atazanavir Sulfate] results in decreased expression of BAAT mRNA (PMID 33819548)
- [Glycochenodeoxycholic Acid co-treated with Deoxycholic Acid co-treated with Chenodeoxycholic Acid co-treated with Glycodeoxycholic Acid co-treated with Glycocholic Acid co-treated with Cyclosporine] results in decreased expression of BAAT mRNA (PMID 33819548)
- [Glycochenodeoxycholic Acid co-treated with Deoxycholic Acid co-treated with Chenodeoxycholic Acid co-treated with Glycodeoxycholic Acid co-treated with Glycocholic Acid co-treated with nefazodone] results in decreased expression of BAAT mRNA (PMID 33819548)
- [Glycochenodeoxycholic Acid co-treated with Deoxycholic Acid co-treated with Chenodeoxycholic Acid co-treated with Glycodeoxycholic Acid co-treated with Glycocholic Acid co-treated with Tartrazine] results in decreased expression of BAAT mRNA (PMID 33819548)
- [Glycochenodeoxycholic Acid co-treated with Deoxycholic Acid co-treated with Chenodeoxycholic Acid co-treated with Glycodeoxycholic Acid co-treated with Glycocholic Acid co-treated with Tartrazine] results in increased expression of BACH1 mRNA (PMID 33819548)
- [Glycochenodeoxycholic Acid co-treated with Deoxycholic Acid co-treated with Chenodeoxycholic Acid co-treated with Glycodeoxycholic Acid co-treated with Glycocholic Acid co-treated with 6-hydroxy-5-((p- sulfophenyl)azo)-2-naphthalenesulfonic acid disodium salt] results in increased expression of BCL2L1 mRNA (PMID 33819548)
- [Glycochenodeoxycholic Acid co-treated with Deoxycholic Acid co-treated with Chenodeoxycholic Acid co-treated with Glycodeoxycholic Acid co-treated with Glycocholic Acid co-treated with Atazanavir Sulfate] results in increased expression of BCL2L1 mRNA (PMID 33819548)
- [Glycochenodeoxycholic Acid co-treated with Deoxycholic Acid co-treated with Chenodeoxycholic Acid co-treated with Glycodeoxycholic Acid co-treated with Glycocholic Acid co-treated with Cyclosporine] results in increased expression of BCL2L1 mRNA (PMID 33819548)
- [Glycochenodeoxycholic Acid co-treated with Deoxycholic Acid co-treated with Chenodeoxycholic Acid co-treated with Glycodeoxycholic Acid co-treated with Glycocholic Acid co-treated with nefazodone] results in increased expression of BCL2L1 mRNA (PMID 33819548)
- [Glycochenodeoxycholic Acid co-treated with Deoxycholic Acid co-treated with Chenodeoxycholic Acid co-treated with Glycodeoxycholic Acid co-treated with Glycocholic Acid co-treated with Tartrazine] results in increased expression of BCL2L1 mRNA (PMID 33819548)
- [Glycochenodeoxycholic Acid co-treated with Deoxycholic Acid co-treated with Chenodeoxycholic Acid co-treated with Glycodeoxycholic Acid co-treated with Glycocholic Acid] results in increased expression of BCL2L1 mRNA (PMID 33819548)
- [6-hydroxy-5-((p- sulfophenyl)azo)-2-naphthalenesulfonic acid disodium salt co-treated with Glycochenodeoxycholic Acid co-treated with Deoxycholic Acid co-treated with Chenodeoxycholic Acid co-treated with Glycodeoxycholic Acid co-treated with Glycocholic Acid] results in increased expression of BTBD11 mRNA (PMID 34589561)
- [Glycochenodeoxycholic Acid co-treated with Deoxycholic Acid co-treated with Chenodeoxycholic Acid co-treated with Glycodeoxycholic Acid co-treated with Glycocholic Acid] results in increased expression of BTBD11 mRNA (PMID 34589561)
- [6-hydroxy-5-((p- sulfophenyl)azo)-2-naphthalenesulfonic acid disodium salt co-treated with Glycochenodeoxycholic Acid co-treated with Deoxycholic Acid co-treated with Chenodeoxycholic Acid co-treated with Glycodeoxycholic Acid co-treated with Glycocholic Acid] results in decreased expression of C1QTNF7 mRNA (PMID 34589561)
- [Glycochenodeoxycholic Acid co-treated with Deoxycholic Acid co-treated with Chenodeoxycholic Acid co-treated with Glycodeoxycholic Acid co-treated with Glycocholic Acid] results in decreased expression of C4BPA mRNA (PMID 34589561)
- [Triclosan co-treated with Glycochenodeoxycholic Acid co-treated with Deoxycholic Acid co-treated with Chenodeoxycholic Acid co-treated with Glycodeoxycholic Acid co-treated with Glycocholic Acid] results in decreased expression of C4BPA mRNA (PMID 34589561)
- [6-hydroxy-5-((p- sulfophenyl)azo)-2-naphthalenesulfonic acid disodium salt co-treated with Glycochenodeoxycholic Acid co-treated with Deoxycholic Acid co-treated with Chenodeoxycholic Acid co-treated with Glycodeoxycholic Acid co-treated with Glycocholic Acid] results in decreased expression of C9 mRNA (PMID 34589561)
